Left side:
- hexanoyl-CoA [hexanoyl-CoA(4−)]: CHEBI:62620; formula C27H42N7O17P3S, charge -4; SMILES CCCCCC(=O)SCCNC(=O)CCNC(=O)[C@H](O)C(C)(C)COP(=O)([O-])OP(=O)([O-])OC[C@H]1O[C@@H](n2cnc3c(N)ncnc32)[C@H](O)[C@@H]1OP(=O)([O-])[O-]
- 1-hexadecanoyl-sn-glycero-3-phosphocholine: CHEBI:72998; formula C24H50NO7P, charge 0; SMILES CCCCCCCCCCCCCCCC(=O)OC[C@@H](O)COP(=O)([O-])OCC[N+](C)(C)C
Right side:
- 1-hexadecanoyl-2-hexanoyl-sn-glycero-3-phosphocholine [1-palmitoyl-2-hexanoyl-sn-glycero-3-phosphocholine]: CHEBI:75301; formula C30H60NO8P, charge 0; SMILES CCCCCCCCCCCCCCCC(=O)OC[C@H](COP(=O)([O-])OCC[N+](C)(C)C)OC(=O)CCCCC
- CoA [coenzyme A(4−)]: CHEBI:57287; formula C21H32N7O16P3S, charge -4; SMILES CC(C)(COP(=O)([O-])OP(=O)([O-])OC[C@H]1O[C@@H](n2cnc3c(N)ncnc32)[C@H](O)[C@@H]1OP(=O)([O-])[O-])[C@@H](O)C(=O)NCCC(=O)NCCS
Reaction SMILES (left to right): CCCCCC(=O)SCCNC(=O)CCNC(=O)[C@H](O)C(C)(C)COP(=O)([O-])OP(=O)([O-])OC[C@H]1O[C@@H](N2C=NC3=C2N=CN=C3N)[C@H](O)[C@@H]1OP(=O)([O-])[O-].CCCCCCCCCCCCCCCC(=O)OC[C@@H](O)COP(=O)([O-])OCC[N+](C)(C)C>>CCCCCCCCCCCCCCCC(=O)OC[C@H](COP(=O)([O-])OCC[N+](C)(C)C)OC(=O)CCCCC.CC(C)(COP(=O)([O-])OP(=O)([O-])OC[C@H]1O[C@@H](N2C=NC3=C2N=CN=C3N)[C@H](O)[C@@H]1OP(=O)([O-])[O-])[C@@H](O)C(=O)NCCC(=O)NCCS
Status: approved, chemically balanced.

Enzymes curated in Swiss-Prot (4 proteins, 4 organisms):
- Mus musculus (Mouse): Lpcat1, Lysophosphatidylcholine acyltransferase 1 (Q3TFD2; physiological direction left-to-right; experimental; PMID:16704971, PMID:18285344)
- Danio rerio (Zebrafish) (Brachydanio rerio): lpcat1, Lysophosphatidylcholine acyltransferase 1 (Q1LWG4; physiological direction left-to-right; by similarity)
- Homo sapiens (Human): LPCAT1, Lysophosphatidylcholine acyltransferase 1 (Q8NF37; physiological direction left-to-right; by similarity)
- Rattus norvegicus (Rat): Lpcat1, Lysophosphatidylcholine acyltransferase 1 (Q1HAQ0; physiological direction left-to-right; by similarity)

Literature: PMID:16704971, PMID:18285344

These participants make up RHEA:37855: hexanoyl-CoA + 1-hexadecanoyl-sn-glycero-3-phosphocholine = 1-hexadecanoyl-2-hexanoyl-sn-glycero-3-phosphocholine + CoA
Gene Ontology function: GO:0047184 1-acylglycerophosphocholine O-acyltransferase activity
Specific form of: a 1-acyl-sn-glycero-3-phosphocholine + an acyl-CoA = a 1,2-diacyl-sn-glycero-3-phosphocholine + CoA (RHEA:12937)
